# SNAPC4 (small nuclear RNA activating complex polypeptide 4)

Organism: Homo sapiens
Source: CollecTRI2
Regulator class: DNA-binding transcription factor
Content: signed links from curated resources and from text mining of abstracts (ExTRI2); counts in brackets are statements of an increase or a decrease

Repressed targets (3):
- TP53 (tumor protein p53): ExTRI2; PMID 12893085
- BAX (BCL2 associated X, apoptosis regulator): ExTRI2; PMID 12893085
- CDKN1A (cyclin dependent kinase inhibitor 1A): ExTRI2; PMID 12893085
